CPD-17794 (cpd36534) in ModelSEED biochemistry

formula C25H33N2O13PRS, charge -2; SMILES *[NH2+][C@@H](COP(=O)([O-])OCC(C)(C)[C@@H](O)C(=O)NCCC(=O)NCCSC(=O)CC(=O)CC(=O)CC(=O)c1c(C)cc(O)cc1O)C(*)=O

Synonyms: a 1-(2,4-dihydroxy-6-methylphenyl)octane-1,3,5,7-tetrone-[acp]

MetaCyc CPD-17794

Formed in:
- Acetyl-CoA + 5 H+ + 6 Malonyl-CoA + ACP <=> H2O + 7 CoA + 6 CO2 + CPD-17794 (rxn43404)
Consumed in:
- H+ + CPD-17794 <=> ACP + 2-(2,4-dihydroxy-6-methylbenzoyl)benzene-1,3,5-triol (rxn47616)